Left side:
- 2 x trans-resveratrol: CHEBI:45713; formula C14H12O3, charge 0; SMILES Oc1ccc(/C=C/c2cc(O)cc(O)c2)cc1
- O2 [dioxygen]: CHEBI:15379; formula O2, charge 0; SMILES O=O
Right side:
- 2 x piceatannol: CHEBI:28814; formula C14H12O4, charge 0; SMILES Oc1cc(O)cc(/C=C/c2ccc(O)c(O)c2)c1
Reaction SMILES (left to right): OC1=CC=C(/C=C/C2=CC(O)=CC(O)=C2)C=C1.OC1=CC=C(/C=C/C2=CC(O)=CC(O)=C2)C=C1.O=O>>OC1=CC(O)=CC(/C=C/C2=CC=C(O)C(O)=C2)=C1.OC1=CC(O)=CC(/C=C/C2=CC=C(O)C(O)=C2)=C1
Status: approved, chemically balanced.

Literature: PMID:39339576

These participants make up RHEA:82547: 2 trans-resveratrol + O2 = 2 piceatannol
